MNXR104006: Acetyl-CoA:retinol O-acyltransferase

Reaction: acetyl-CoA + all-trans-retinol = CoA + All-trans-Retinyl acetate
Not balanced or not checked.

The same reaction in each source database:
- BiGG RETINOLACACT (Acetyl-CoA:retinol O-acyltransferase): Coenzyme A + All-trans-Retinyl acetate = Acetyl-CoA + All-trans-Retinol
